EC 3.2.1.85: 6-phospho-beta-galactosidase (BRENDA) (part 2 of 2)
Reaction: a 6-phospho-beta-D-galactoside + H2O = 6-phospho-D-galactose + an alcohol

Variants:
- construction of a disruption mutant of gene bglS, encoding phospho-beta-glucosidase, in phospho-beta-galactosidase-deficient strain IL1403, genetic organization and chromosomal localizations in mutant strain IL1403 showig the beta-galactosidase-negative phenotype; Lactococcus lactis [Aleksandrzak-Piekarczyk 2005]
- hybrid protein with protein A; Staphylococcus aureus [Witt 1992]
- E160Q (1000fold reduction in activity compared to wild type); Staphylococcus aureus [Witt 1993]
- E170Q (catalytic mutant); Geobacillus stearothermophilus [Lansky 2017]
- E375Q (complete loss of activity); Staphylococcus aureus [Witt 1993]
- G332R (complete loss of catalytic activity, but same behavior during purification and in affinity to antisera as wild type); Staphylococcus aureus [Witt 1993]
- K435V/Y437F (significantly reduced substrate binding and turnover); Lactococcus lactis [Schulte 2000]
- S428D/K435V/Y437F (no activity); Lactococcus lactis [Schulte 2000]
- W429A (improved specificity for glucosides); Lactococcus lactis [Schulte 2000]
- W433A (the mutation shifts the enzyme specificity from dual activity to a significant preference toward 6-phospho-beta-glucosidase activity); Geobacillus stearothermophilus [Lansky 2017]
- W433M (the mutation shifts the enzyme specificity from dual activity to a significant preference toward 6-phospho-beta-glucosidase activity); Geobacillus stearothermophilus [Lansky 2017]

Subunits:
- x * 55000, recombinant enzyme, SDS-PAGE; Lactobacillus gasseri [Honda 2012]
- homodimer (2 * 55000, SDS-PAGE); Bacillus amyloliquefaciens [Liu 2021]
- homodimer (2 * 55204, calculated from amino acid sequence); Geobacillus stearothermophilus [Lansky 2017]
- monomer (1 * 50000, SDS-PAGE); Staphylococcus aureus [Hengstenberg 1975, Hengstenberg 1970]

Molecular weight:
- 110000 Da (recombinant His-tagged enzyme, gel filtration); Geobacillus stearothermophilus [Lansky 2014]
- 113000 Da (gel filtration); Bacillus amyloliquefaciens [Liu 2021]
- 115000 Da (gel filtration); Geobacillus stearothermophilus [Lansky 2017]
- 130000 Da (gel filtration); Lacticaseibacillus casei [Premi 1972]
- 35000-56000 Da (gel filtration, SDS-PAGE); Lacticaseibacillus casei [Jimeno 1984, Lee 1982]
- 40000 Da (strain SL1, gel filtration); Streptococcus mutans [Calmes 1979]
- 46000-53000 Da; Staphylococcus aureus [Breidt 1986]
- 46000-53000 Da (gel filtration, SDS-PAGE); Staphylococcus aureus [Hengstenberg 1975, Hengstenberg 1970]
- 50000 Da (1 * 50000, SDS-PAGE); Staphylococcus aureus [Hengstenberg 1975, Hengstenberg 1970]
- 53000 Da (SDS-PAGE); Leptotrichia buccalis [Thompson 2002]
- 53987 Da (calculated); Bacillus amyloliquefaciens [Liu 2021]
- 53990 Da (DNA sequence analysis); Lacticaseibacillus casei [Porter 1988]
- 55000 Da (SDS-PAGE); Bacillus amyloliquefaciens [Liu 2021]
- 55000 Da (x * 55000, recombinant enzyme, SDS-PAGE); Lactobacillus gasseri [Honda 2012]
- 55100-56500 Da (DNA sequence analysis, SDS-PAGE); Lactococcus lactis [Boizet 1988]
- 58000 Da; Lactococcus lactis [Maeda 1986]
- 58000 Da (SDS-PAGE); Lactobacillus gasseri [Suzuki 1996a]
- 67600 Da (gel filtration); Lactococcus cremoris [Johnson 1974]

pH optimum:
- 4.3; Klebsiella sp. [Hall 1979]
- 5; Lacticaseibacillus casei [Premi 1972]
- 5-5.5; Lactobacillus gasseri [Suzuki 1996a, Suzuki 1996b]
- 5.5; Lactobacillus gasseri [Honda 2012]
- 6; Lactobacillus gasseri [Honda 2012]
- 6.5 (most active in Tris-HCl buffer); Streptococcus mutans [Calmes 1979]
- 7; Staphylococcus aureus [Hengstenberg 1975, Hengstenberg 1970]
- 7-7.5; Leptotrichia buccalis [Thompson 2002]
- 7.6; Geobacillus stearothermophilus [Lansky 2014]
- 8 (substrate: 2-nitrophenyl-beta-D-galactopyranoside); Bacillus amyloliquefaciens [Liu 2021]

pH range:
- 4-7; Lacticaseibacillus casei [Premi 1972]
- 5-10 (pH 5.0: about 40% of maximal activity, pH 10.0: about 50% of maximal activity, substrate: 2-nitrophenyl-beta-D-galactopyranoside); Bacillus amyloliquefaciens [Liu 2021]
- 5-10 (pH 5.0: about 50% of maximal activity, pH 10.0: about 50% of maximal activity, substrate: lactose); Bacillus amyloliquefaciens [Liu 2021]
- 5-7 (at 37°C for 15 min); Lactobacillus gasseri [Suzuki 1996a]
- 5-8 (nearly constant activity); Lactococcus cremoris [Johnson 1974]

Temperature optimum:
- 30 °C (P-beta-gal II); Lactobacillus gasseri [Suzuki 1996b]
- 30 °C (assay at); Lactococcus lactis [Aleksandrzak-Piekarczyk 2005]
- 37 °C (o-nitrophenyl-beta-D-galactopyranoside 6-phosphate); Lacticaseibacillus casei [Premi 1972]
- 40 °C; Geobacillus stearothermophilus, Lactobacillus gasseri [Lansky 2014, Honda 2012]
- 40 °C (substrate: lactose); Bacillus amyloliquefaciens [Liu 2021]
- 45-52 °C (o-nitrophenyl-beta-D-galactopyranoside 6-phosphate as substrate); Lactococcus cremoris [Johnson 1974]
- 50 °C; Lactobacillus gasseri [Honda 2012]
- 50 °C (P-beta-gal I); Lactobacillus gasseri [Suzuki 1996b]
- 50 °C (substrate: 2-nitrophenyl-beta-D-galactopyranoside); Bacillus amyloliquefaciens [Liu 2021]

Temperature range:
- 60 °C (0°C: about 75% of maximal activity, 60°C: about 80% of maximal activity, substrate: 2-nitrophenyl-beta-D-galactopyranoside); Bacillus amyloliquefaciens [Liu 2021]
- 60 °C (0°C: about 85% of maximal activity, 60°C: about 70% of maximal activity, substrate: lactose); Bacillus amyloliquefaciens [Liu 2021]

pI:
- 4.9 (isoelectric focusing); Leptotrichia buccalis [Thompson 2002]
- 5.2 (calculated); Bacillus amyloliquefaciens [Liu 2021]

pH stability:
- 4-9; Lactobacillus gasseri [Suzuki 1996b]
- 4-9 (at 37°C for 15 min); Lactobacillus gasseri [Suzuki 1996a]
- 6-7 (stable); Bacillus amyloliquefaciens [Liu 2021]

Thermal stability:
- 40 °C (stable below); Bacillus amyloliquefaciens [Liu 2021]
- 40-60 °C (P-beta-gal II, stable below 40°C, inactivated at 60°C); Lactobacillus gasseri [Suzuki 1996b]
- 50 °C (rapid thermal inactivation, about 50% of activity after 3 min with extracts of strain CT-1, after 5 min with RE1755A); Klebsiella sp. [Hall 1979]
- 55 °C (50% of activity after 5 min in Tris-buffer); Staphylococcus aureus [Hengstenberg 1975]
- 70 °C (stable up to for 5 min); Lactococcus cremoris [Johnson 1974]

Storage:
- -70°C, purified enzyme, at least 6 months; Streptococcus mutans [Calmes 1979]

Crystal structure:
- hanging drop method; Lactococcus lactis [Wiesmann 1997]
- in complex with cellobiose-6-phosphate, 6-phospho-D-galactose or 6-phospho-D-glucose, hanging drop vapor diffusion method, using 16-22% (w/v) polyethylene glycol 8 K, 3% (w/v) methylpentanediol, 0.1 M imidazole buffer pH 6.5; Geobacillus stearothermophilus [Lansky 2017]
- purified recombinant His-tagged wild-type enzyme, hanging drop vapour diffusion method, two conditions and two crystal forms: 1. mixing of 3.9-4.3 mg/ml protein with reservoir solution containing 16-18% w/v PEG 8000, 3% v/v MPD, 0.1 M imidazole, pH 6.5 in a 1:1 ratio, or 2. mixing of 4.3-4.5 mg/ml protein with reservoir solution containing 19-22% w/v PEG 8000, 3% v/v MPD, 0.1 M imidazole, pH 6.48, in a 1:1 ratio, X-ray diffraction structure determination and analysis at 1.33-1.92 A resolution, detailed three-dimensional crystal structure analysis, overview; Geobacillus stearothermophilus [Lansky 2014]

Cloning:
- DNA and amino acid sequence determination and analysis, the enzyme is encoded in the galoperon, including a galactose permease and the Leloir pathway enzymes; Lactococcus garvieae [Fortina 2009]
- expressed in Escherichia coli; Lacticaseibacillus casei, Lactococcus lactis, Staphylococcus aureus [Porter 1988, Boizet 1988, Breidt 1986, Maeda 1986, Lee 1982, Witt 1992, Witt 1993, Wiesmann 1997]
- expressed in Escherichia coli K12 TG1; Lactococcus lactis [Schulte 2000]
- expression in Escherichia coli BL21(DE3); Bacillus amyloliquefaciens [Liu 2021]
- gene gan1D, recombinant expression of His-tagged enzyme in Escherichia coli strain BL21(DE3); Geobacillus stearothermophilus [Lansky 2014]
- LacG1, phylogenetic analysis; Lactobacillus gasseri [Honda 2012]
- LacG2, phylogenetic analysis, recombinant expression of His6-tagged enzyme in Lactococcus lactis strain MG1363; Lactobacillus gasseri [Honda 2012]
- subcloning in Escherichia coli, expression of wild-type and mutant enzymes in Lactococcus lactis strain IBB50; Lactococcus lactis [Aleksandrzak-Piekarczyk 2005]

Purification:
- hybrid with protein A; Staphylococcus aureus [Witt 1992]
- native LacG1 to homogeneity by ammonium sulfate fractionation, dialysis, anion exchange and hydroxyapatite chromatography, and ultrafiltration; Lactobacillus gasseri [Honda 2012]
- recombinant His-tagged enzyme from Escherichia coli strain BL21(DE3) by nickel affinity chromatography and gel filtration; Geobacillus stearothermophilus [Lansky 2014]
- recombinant His6-tagged enzyme LacG2 to homogeneity by nickel affinity and adsorption chromatography, and ultrafiltration; Lactobacillus gasseri [Honda 2012]

Application:
- diagnostics (phospho-beta-galactosidase is a reliable genetic marker for biotypes of Lactococcus garvieae); Lactococcus garvieae [Fortina 2009]
- food industry (the enzyme is a promising industrial biocatalyst for efficient lactose hydrolysis in milk); Bacillus amyloliquefaciens [Liu 2021]

Names used:
- 6-phospho-beta-D-galactosidase; Staphylococcus aureus [Hengstenberg 1975, Hengstenberg 1970]
- beta-D-phosphogalactosidase; Lacticaseibacillus casei [Lee 1982]
- beta-D-phosphogalactoside galactohydrolase; Lacticaseibacillus casei, Lactococcus cremoris [Porter 1988, Johnson 1974, Premi 1972]
- beta-Pgal; Lacticaseibacillus casei [Premi 1972]
- beta-phosphogalactosidase; Lacticaseibacillus casei [Jimeno 1984]
- BGase-III; Klebsiella sp. [Hall 1979]
- BsGal1332; Bacillus amyloliquefaciens [Liu 2021]
- Gan1D; Geobacillus stearothermophilus [Lansky 2014]
- Gan1D (the enzyme exhibits bifunctional activity, possessing both 6-phospho-beta-galactosidase (primary function) and 6-phospho-beta-glucosidase activities); Geobacillus stearothermophilus [Lansky 2017]
- LacG1; Lactobacillus gasseri [Honda 2012]
- LacG2; Lactobacillus gasseri [Honda 2012]
- P-beta-gal (I and II); Lactobacillus gasseri [Suzuki 1996b]
- P-beta-galactosidase; Lactococcus lactis [Aleksandrzak-Piekarczyk 2005]
- P-bgal; Lacticaseibacillus casei, Limosilactobacillus fermentum, Lactobacillus acidophilus, Lactobacillus gasseri, Lactobacillus johnsonii, Lactobacillus crispatus, Lactobacillus amylovorus, Limosilactobacillus mucosae [Honda 2007]
- PGALase; Lactococcus lactis [Wiesmann 1997]
- phospho-beta-galactosidase; Lactococcus lactis, Staphylococcus aureus, Klebsiella sp., Streptococcus mutans, Clostridium acetobutylicum, Lacticaseibacillus casei, Limosilactobacillus fermentum, Lactobacillus acidophilus, Lactobacillus gasseri, Lactobacillus johnsonii, Lactobacillus crispatus, Lactobacillus amylovorus, Limosilactobacillus mucosae, Lactococcus garvieae [Boizet 1988, Breidt 1986, Hall 1979, Calmes 1979, Aleksandrzak-Piekarczyk 2005, Yu 2007, Honda 2007, Fortina 2009]

References:
[Porter 1988] Porter, E.V.; Chassy, B.M. Nucleotide sequence of the beta-D-phosphogalactoside galactohydrolase gene of Lactobacillus casei: comparison to analogous pbg genes of other gram-positive organisms (1988), Gene, 62, 263-276.
[Boizet 1988] Boizet, B.; Villeval, D.; Slos, P.; Novel, M.; Novel, G.; Mercenier, A. Isolation and structural analysis of the phospho-beta-galactosidase gene from Streptococcus lactis Z268 (1988), Gene, 62, 249-261.
[Breidt 1986] Breidt, F.; Stewart, G.C. Cloning and expression of the phospho-beta-galactosidase gene of Staphylococcus aureus in Escherichia coli (1986), J. Bacteriol., 166, 1061-1066.
[Maeda 1986] Maeda, S.; Gasson, M.J. Cloning, expression and location of the Streptococcus lactis gene for phospho-beta-D-galactosidase (1986), J. Gen. Microbiol., 132, 331-340.
[Jimeno 1984] Jimeno, J.; Casey, M.; Hofer, F. The occurence of beta-galactosidase and beta-phosphogalactosidase in Lactobacillus casei strains (1984), FEMS Microbiol. Lett., 25, 275-278.
[Lee 1982] Lee, L.J.; Hansen, J.B.; Jagusztyn-Krynicka, E.K.; Chassy, B.M. Cloning and expression of the beta-D-phosphogalactoside galactohydrolase gene of Lactobacillus casei in Escherichia coli K-12 (1982), J. Bacteriol., 152, 1138-1146.
[Hall 1979] Hall, B.G. Lactose metabolism involving phospho-beta-galactosidase in Klebsiella (1979), J. Bacteriol., 138, 691-698.
[Calmes 1979] Calmes, R.; Brown, A.T. Regulation of lactose catabolism in Streptococcus mutans: purification and regulatory properties of phospho-beta-galactosidase (1979), Infect. Immun., 23, 68-79.
[Hengstenberg 1975] Hengstenberg, W.; Morse, M.L. 6-phospho-beta-D-Galactosidase (1975), Methods Enzymol., 42, 491-494.
[Johnson 1974] Johnson, K.G.; McDonald, I.J. beta-D-Phosphogalactoside galactohydrolase from Streptococcus cremoris HP: purification and enzyme properties (1974), J. Bacteriol., 117, 667-674.
[Premi 1972] Premi, L.; Sandine, W.E.; Elliker, P.R. Lactose-hydrolyzing enzymes of Lactobacillus species (1972), Appl. Microbiol., 24, 51-57.
[Hengstenberg 1970] Hengstenberg, W.; Penberthy, W.K.; Morse, M.L. Purification of the staphylococcal 6-phospho-beta-D-galactosidase (1970), Eur. J. Biochem., 14, 27-32.
[Witt 1992] Witt, E.; Stewart, G.C.; Hengstenberg, W. A new protein that replaces the use of secondary antibodies engineered from the two staphylococcal enzymes protein A and 6-phospho-beta-galactosidase (1992), Protein Eng., 5, 267-271.
[Witt 1993] Witt, E.; Frank, R.; Hengstenberg, W. 6-Phospho-beta-galactosidases of gram-positive and 6-phospho-beta-glucosidase B of gram-negative bacteria: comparison of structure and function by kinetic and immunological methods and mutagenesis of the lacG gene of Staphylococcus aureus (1993), Protein Eng., 6, 913-920.
[Suzuki 1996a] Suzuki, M.; Saito, T.; Itoh, T. Purification and characterization of 6-phospho-beta-galactosidase from Lactobacillus gasseri JCM 1031 (1996), Biosci. Biotechnol. Biochem., 60, 139-141.
[Suzuki 1996b] Suzuki, M.; Saito, T.; Itoh, T. Coexistence of two kinds of 6-phospho-beta galactosidase in the cytosol of Lactobacillus gasseri JCM 1031 - purification and characterization of 6-phospho-beta-galactosidase II (1996), Biosci. Biotechnol. Biochem., 60, 708-710.
[Wiesmann 1997] Wiesmann, C.; Hengstenberg, W.; Schulz, G.E. Crystal structures and mechanism of 6-phospho-beta-galactosidase from Lactococcus lactis (1997), J. Mol. Biol., 269, 851-860.
[Thompson 2002] Thompson, J. Purification and some properties of phospho-beta-galactosidase from the Gram-negative oral bacterium Leptotrichia buccalis ATCC 14201 (2002), FEMS Microbiol. Lett., 214, 183-188.
[Schulte 2000] Schulte, D.; Hengstenberg, W. Engineering the active center of the 6-phospho-beta-galactosidase from Lactococcus lactis (2000), Protein Eng., 13, 515-518.
[Aleksandrzak-Piekarczyk 2005] Aleksandrzak-Piekarczyk, T.; Kok, J.; Renault, P.; Bardowski, J. Alternative lactose catabolic pathway in Lactococcus lactis IL1403 (2005), Appl. Environ. Microbiol., 71, 6060-6069.
[Yu 2007] Yu, Y.; Tangney, M.; Aass, H.C.; Mitchell, W.J. Analysis of the mechanism and regulation of lactose transport and metabolism in Clostridium acetobutylicum ATCC 824 (2007), Appl. Environ. Microbiol., 73, 1842-1850.
[Honda 2007] Honda, H.; Kataoka, F.; Nagaoka, S.; Kawai, Y.; Kitazawa, H.; Itoh, H.; Kimura, K.; Taketomo, N.; Yamazaki, Y.; Tateno, Y.; Saito, T. beta-Galactosidase, phospho-beta-galactosidase and phospho-beta-glucosidase activities in Lactobacilli strains isolated from human faeces (2007), Lett. Appl. Microbiol., 45, 461-466.
[Fortina 2009] Fortina, M.G.; Ricci, G.; Borgo, F. A study of lactose metabolism in Lactococcus garvieae reveals a genetic marker for distinguishing between dairy and fish biotypes (2009), J. Food Prot., 72, 1248-1254.
[Lansky 2014] Lansky, S.; Zehavi, A.; Dann, R.; Dvir, H.; Belrhali, H.; Shoham, Y.; Shoham, G. Purification, crystallization and preliminary crystallographic analysis of Gan1D, a GH1 6-phospho-beta-galactosidase from Geobacillus stearothermophilus T1 (2014), Acta Crystallogr. Sect. F, 70, 225-231.
[Honda 2012] Honda, H.; Nagaoka, S.; Kawai, Y.; Kemperman, R.; Kok, J.; Yamazaki, Y.; Tateno, Y.; Kitazawa, H.; Saito, T. Purification and characterization of two phospho-?-galactosidases, LacG1 and LacG2, from Lactobacillus gasseri ATCC33323 (2012), J. Gen. Appl. Microbiol., 58, 11-17.
[Lansky 2017] Lansky, S.; Zehavi, A.; Belrhali, H.; Shoham, Y.; Shoham, G. Structural basis for enzyme bifunctionality - the case of Gan1D from Geobacillus stearothermophilus (2017), FEBS J., 284, 3931-3953 .
[Liu 2021] Liu, Y.; Wu, Z.; Zeng, X.; Weng, P.; Zhang, X.; Wang, C. A novel cold-adapted phospho-beta-galactosidase from Bacillus velezensis and its potential application for lactose hydrolysis in milk (2021), Int. J. Biol. Macromol., 166, 760-770.